Organism: Homo sapiens
Source: DisGeNet, disease

Members (3):
- JAK3, KIT, MPL

Category: Chronic myeloproliferative disorder